Pathway figure: Eutopic Endometrium Proteome in Endometriosis Reveals Candidate Markers and Molecular Mechanisms of Physiopathology
Paper: The Eutopic Endometrium Proteome in Endometriosis Reveals Candidate Markers and Molecular Mechanisms of Physiopathology. Loren Méar, et al. Diagnostics (Basel). 2022 Feb;12(2):419. PMC8870972, F3a
Possible Homo sapiens genes, matched automatically to the figure's text: CXCL10, CXCL11, CXCL12, CXCL13, CXCL14, CXCL9, PF4, CXCL1, CXCL2, CXCL3, CXCL5, CXCL6, CXCL8, PPBP, BCR, RN7SL263P, CD19, ITGA1, ITGA10, ITGA11, ITGA2, ITGA2B, ITGA3, ITGA4, ITGA5, ITGA6, ITGA7, ITGA8, ITGA9, ITGAD, ITGAE, ITGAL, ITGAM, ITGAV, ITGAX, SYK, PHF11, PIK3AP1, JAK1, JAK2, JAK3, TYK2, PTK2, FZD4, NMUR1, LPAR3, LGR6, MRGPRX3, MRGPRX4, GPR151, OXER1, GPRC6A, MRGPRX1, VN1R17P, GPR166P, GRM1, GRM2, GRM3, GRM4, GRM5, GRM6, GRM7, GRM8, CASR, GABBR1, GABBR2, GPR156, GPR158, GPR179, GPRC5A, GPRC5B, GPRC5C, GPRC5D, FANCA, SNU13, DLK1, XYLT2, SOS1, SOS2, PICK1, PIK3CA, PIK3CB, PIK3CD, PIK3CG, PIK3R3, PIK3R4, PIK3R5, PIK3R6, PIK3R1, PIK3R2, PTEN, HSP90AA1, HSP90B1, TRAP1, HSP90AB1, CD37, THEM4, APRT, MFAP1, PTPA, AKT1, AKT2, AKT3, PRKAA1, PRKAA2, PRKAB1, PRKAB2, PRKAG1, PRKAG2, PRKAG3, TSC2, PRRT2, PRKCA, PRKCB, PRKCD, PRKCE, PRKCG, PRKCH, PRKCI, PRKCQ, PRKCZ, PRKD3, PKN1, PKN2, PKN3, SGK1, NOS1, NOS2, NOS3, RAF1, CDKN1A, TCEAL1, NSG1, H3P16, IFI27, PSMD9, ZNRD2, DCTN6, TMED7, H3P23, FOXO1, FOXO3, FOXO4, FOXO6, RORC, RHEB, RHEBP1, BAD, CA8, CA11, ANKRD1, MINDY3, CREB1, CREB3, CREB5, CREB3L1, CREB3L2, CREB3L3, CREB3L4, CREM, ATF1, ATF2, RXRA, RXRB, RXRG, NR4A1, CHUK, IKBKB, IKBKG, IKBKE, TBK1, MDM2, MAPK1, MAPK3, MAPK11, MAPK12, MAPK13, MAPK14, MAPK8, MAPK9, MAPK10, ZSWIM2, TP53, TP63, TP73, EPHB2, PCK2, CDKL1, CDKL2, CDKL3, CDKL4, CDKL5, CDK3, CDK4, CDK5, CDK6, CDK7, CDK8, CDK9, CDK10, CDK11A, CDK11B, CDK12, CDK13, CDK14, CDK15, CDK16, CDK17, CDK18, CDK19, CDK20, CDK1, CDK2, RBL2, FASLG, FAS, BCL2L11, BCL2, MCL1, NR1I2, JTB

Caption: KEGG signaling pathways enriched with identified proteins (grey) and upregulated proteins in endometriosis (pink) (a) PI3K-AKT signaling pathways (hsa:04151); (b) Focal adhesion pathway (hsa:04510).
